Pathway: D-alanine biosynthesis
Organism: Macrococcoides caseolyticum (strain JCSC5402) (Macrococcus caseolyticus)

Class: Amino-acid biosynthesis

Sub-pathway: D-alanine from L-alanine
Step 1 of 1: Alanine racemase, gene alr (MCCL_1734), UniProt B9E8C3, EC 5.1.1.1
  L-alanine = D-alanine [RHEA:20249]
  Cofactors: pyridoxal 5'-phosphate
  Evidence for the pathway: by sequence model
